MNXR156919: Methylphosphonic acid exchange

Reaction: Methylphosphonic acid (MNXM1093355) [side 1] = Methylphosphonic acid (MNXM1093355) [side 2]
Mass and charge balanced. Transport between compartments.
Compounds:
- Methylphosphonic acid (MNXM1093355; biggM:mepn)

The same reaction in each source database:
- BiGG EX_mepn_e (Methylphosphonic acid exchange): Methylphosphonic acid [model boundary] = Methylphosphonic acid [extracellular]
- BiGG MEPNtex (Methylphosphonic acid transport via diffusion (extracellular to periplasm)): Methylphosphonic acid [periplasm] = Methylphosphonic acid [extracellular]
